Reaction: 3 Oxophenylnonanoyl CoA (MNXM1091907) + NADPH (MNXM738702) = 3 Hydroxyphenylnonanoyl CoA (MNXM1092460) + NADP(+) (MNXM5)
Not balanced or not checked.
Compounds:
- 3 Oxophenylnonanoyl CoA (MNXM1091907; biggM:3opnonacoa)
- NADPH (MNXM738702; chebi:57783), C21H26N7O17P3, charge -4, SMILES NC(=O)C1=CN([C@@H]2O[C@H](COP(=O)([O-])OP(=O)([O-])OC[C@H]3O[C@@H](N4C=NC5=C4N=CN=C5N)[C@H](OP(=O)([O-])[O-])[C@@H]3O)[C@@H](O)[C@H]2O)C=CC1
- 3 Hydroxyphenylnonanoyl CoA (MNXM1092460; biggM:R_3hpnonacoa)
- NADP(+) (MNXM5; chebi:58349), C21H25N7O17P3, charge -3, SMILES NC(=O)C1=CC=C[N+]([C@@H]2O[C@H](COP(=O)([O-])OP(=O)([O-])OC[C@H]3O[C@@H](N4C=NC5=C4N=CN=C5N)[C@H](OP(=O)([O-])[O-])[C@@H]3O)[C@@H](O)[C@H]2O)=C1

The same reaction in each source database:
- BiGG: Nicotinamide adenine dinucleotide phosphate + 3 Hydroxyphenylnonanoyl CoA = H+ + Nicotinamide adenine dinucleotide phosphate - reduced + 3 Oxophenylnonanoyl CoA

Names: R Hydroxyacyl CoANADP oxidoreductase

Source identifiers: BiGG RHACOARP90
MetaNetX MNXR162581
